CNGA1 (Homo sapiens): relations recorded in NCI Pathway Interaction Database
The pairs below are inferred automatically from reactions and complexes. Any citations are for those, not for the pair itself.

CNGA1 catalyses a step that follows the step catalysed by AGT [PMID 1883394, 8125934, 9846481, 10677043, 11287959, 11355880 and 11 more]; PTP4A3 [PMID 1883394, 8125934, 9846481, 10677043, 11287959, 11355880 and 11 more].